Disease: Ectodermal dysplasia, ectrodactyly, and macular dystrophy
KEGG disease H00639
Also called: EEM syndrome
Category: Congenital malformation

Ectodermal dysplasia, ectrodactyly, and macular dystrophy (EEM syndrome) is the rare association of several clinical features caused by defects in CDH3. The ectodermal defect is characterized by hypotrichosis with sparse and short scalp hair, eyebrows, and eyelashes. Digit deficiency/syndactyly in hands is often more severe than the feet. Bilateral retinal degeneration appears as prominent pigmentation of the retina.

Genes
CDH3 (cadherin 3)

Pathways
Cell adhesion molecule (CAM) interaction (hsa04514)
Cadherin signaling (hsa04519)

Networks
Cadherin signaling (nt06549)

Classification
Human diseases in ICD-11 classification > 20 Developmental anomalies > Multiple developmental anomalies or syndromes > LD27  Syndromes with skin or mucosal anomalies as a major feature
Pathway-based classification of diseases > Cellular processes > nt06549  Cadherin signaling

Cross-references
ICD-11: LD27.0Y
MeSH: C536190
OMIM: 225280

References
Senecky Y et al. Ectodermal dysplasia, ectrodactyly and macular dystrophy (EEM syndrome) in siblings. Am J Med Genet 101:195-7 (2001) doi:10.1002/ajmg.1361
Kjaer KW et al. Distinct CDH3 mutations cause ectodermal dysplasia, ectrodactyly, macular dystrophy (EEM syndrome). J Med Genet 42:292-8 (2005) doi:10.1136/jmg.2004.027821
Priolo M. Ectodermal dysplasias: an overview and update of clinical and molecular-functional mechanisms. Am J Med Genet A 149A:2003-13 (2009) doi:10.1002/ajmg.a.32804
